Pathway figure: Autophosphorylation of ACaMKII is not a general requirement for NMDA receptor-dependent LTP in the adult mouse
Paper: Autophosphorylation of αCaMKII is not a general requirement for NMDA receptor-dependent LTP in the adult mouse. Sam F Cooke, et al. J Physiol. 2006 Aug 1;574(Pt 3):805-818. PMC1817742, F6
Candidate Homo sapiens genes, from OCR of the figure and alias matching: MAPK8, MAPK3, MAPK1, MAPK14, MAPK11, MAPK9, SERPINB4, CAMK2B, MAPK10, PRKAR2B, GRIN2C, PRKAR2A, PRKAR1B, MAPK12, PRKAR1A, PRKACA, GRIN2D, MAPK13, GRIN3B, GRIN1, LPP, PRKACG, GRIN2B, PRKACB, GRIN3A, GRIN2A

Caption: Schematic illustrating parallel signalling pathways mediating early LTP (E-LTP) at MPP–granule cell synapses in the dentate gyrus, as compared to the single pathway at LPP–granule cell synapses () and Schaffer collateral–CA1 synapses () in the adult mouse. Blockade of CaMKII activity has little effect on E-LTP at MPP–granule cell synapses because PKA/MAPK signalling is unhindered. The reverse situation also holds: blockade of PKA/MAPK has little effect on E-LTP at these synapses unless CaMKII signalling is also disabled. At present it is not possible to conclude which of these signalling pathways, if any, predominates under normal circumstances.
